RGS4 (regulator of G protein signaling 4)
Oryctolagus cuniculus, PhosphoSitePlus regulatory sites

Protein type: GAP; GAP, RGS
UniProt: Q0R4E4

Modified sites with a known effect (3):
- S52 phosphorylation: VVVCQRVsQEEVKKW | function: molecular association, regulation; intracellular localization | protein binding: G-alpha(q) (induced) | PMID 16885398
- S103 phosphorylation: EEYKKIKsPSKLSPK | domain RGS | function: molecular association, regulation | protein binding: G-alpha(q) (induced) | PMID 24407588
- S108 phosphorylation: IKSPSKLsPKAKKIY | domain RGS | function: molecular association, regulation | protein binding: G-alpha(q) (induced) | PMID 24407588
